Taar9 (MGI:MGI:3527454)
GO-CAM causal activity model. Organism: Mus musculus.

Annotated activities:
- Taar9 has G protein-coupled amine receptor activity [automatically integrated combinatorial: PMID 15718104]
- Taar9 acts causally upstream of or within G protein-coupled receptor signaling pathway [automatically integrated combinatorial: PMID 15718104]
Other statements:
- Taar9 (located in membrane) [automatically integrated combinatorial: PMID 15718104]